Characterised fungal biosynthetic genes: elsinochromes (FunBGCs)

Organism: Elsinoe fawcettii

Genes, in cluster order
- ECT1 (ABZ82008.1; 505 aa, +): major facilitator superfamily transporter ECT1

References: PMID 18957608